Reactions of EC class 2.8.7 outside named pathways (BKMS-react)

1. 3-sulfino-L-alanine + H2O = L-alanine + sulfite + H+
   enzyme:  (EC 2.8.7.M1)
   note: natural substrates
   ids: MetaCyc RXN0-279; BRENDA BS360054